Organism: Homo sapiens

Subunits:
Collagen alpha-3(VI) chain (COL6A3, UniProt P12111). Collagen VI acts as a cell-binding protein.
Integrin alpha-1 (ITGA1, UniProt P56199). Integrin alpha-1/beta-1 is a receptor for laminin and collagen. It recognizes the proline-hydroxylated sequence G-F-P-G-E-R in collagen. Involved in anchorage-dependent, negative regulation of EGF-stimulated cell growth.
Integrin beta-1 (ITGB1, UniProt P05556)

Enzyme or complex: ITGA1-ITGB1-COL6A3 complex